# References for The DUF95 (DUF95) Family (TC 9.B.98)

Chastanet, A. and R. Losick. (2007). Engulfment during sporulation in Bacillus subtilis is governed by a multi-protein complex containing tandemly acting autolysins. Mol. Microbiol. 64: 139-152.
Gutierrez, J., R. Smith, and K. Pogliano. (2010). SpoIID-mediated peptidoglycan degradation is required throughout engulfment during Bacillus subtilis sporulation. J. Bacteriol. 192: 3174-3186.
Kemperman, R., M. Jonker, A. Nauta, O.P. Kuipers, and J. Kok. (2003). Functional analysis of the gene cluster involved in production of the bacteriocin circularin A by Clostridium beijerinckii ATCC 25752. Appl. Environ. Microbiol. 69: 5839-5848.
Labay, V., R.M. Weichert, T. Makishima, and A.J. Griffith. (2010). Topology of transmembrane channel-like gene 1 protein. Biochemistry 49: 8592-8598.
van Belkum, M.J., L.A. Martin-Visscher, and J.C. Vederas. (2011). Structure and genetics of circular bacteriocins. Trends Microbiol. 19: 411-418.